Pathway figure: Single nucleotide variants of receptor for advanced glycation end-products (AGER) gene: is it a new opening in the risk assessment of diabetic retinopathy?—a review
Paper: Single nucleotide variants of receptor for advanced glycation end-products (AGER) gene: is it a new opening in the risk assessment of diabetic retinopathy?—a review. Pragya Ahuja, et al. J Genet Eng Biotechnol. 2022 Dec;20:17. PMC8804138, F1

Caption: Hyperglycemia-mediated activation of various biochemical pathways. Reactive oxygen species generated due to hyperglycemia increase the transcription of various downstream signalling pathways by damaging the structure of DNA. This halts the normal pathway of glycolysis so that its substrates are diverted to other biochemical pathways. Glyceraldehyde 3 phosphate isomerizes to dihydroxyacetone phosphate (DHAP) that increases the production of advanced glycation end products. Activation of the hexosaminase pathway causes increased o glycosylation of glycolytic substrates. Activation of pyruvate kinase pathway, especially pyruvate kinase beta and NFAT pathway upregulation causes further activation of cytokines, chemokines, and interleukins, having deleterious effects on the cells of the retina, all of which is responsible for the changes of diabetic retinopathy. Activation of the polyol pathway leads to increased production of sorbitol and fructose, which are hyperosmotic agents and are implicated in the causation of diabetic cataract. As glyoxylase enzyme is generally overexpressed in the endothelium, AGE accumulation in the vessel wall is less. However, this detoxification system is deficient in people with diabetes, causing more pericyte apoptosis and thus accentuating DR pathology
